EC 1.14.16.2: tyrosine 3-monooxygenase (BRENDA) (part 2 of 8)
Reaction: L-tyrosine + tetrahydrobiopterin + O2 = L-Dopa + 4a-hydroxytetrahydrobiopterin
KM in Rattus norvegicus: effect of RNA on Km [Nelson 1987]; rat brain: 2 kinetically distinguishable forms: low Km form, high Km form [Nelson 1987, Tank 1987]; 0.0061 mM for tyrosine [Nelson 1987]; 0.08 mM for Tetrahydropterin (low Km form) [Nelson 1987]; 0.63 mM for Tetrahydropterin (high Km form) [Nelson 1987]; 0.95 mM for 6-Methyl-5,6,7,8-tetrahydropterin [Nelson 1987]; 0.058 mM for 2-amino-4-hydroxy-6-methyl-5,6,7,8-tetrahydropteridine [Fujisawa 1987, Okuno 1982]; phosphorylation converts the enzyme from a form possessing a high Km for pterin cofactor to a form with a low Km for pterin cofactor [Tank 1987]; 0.075 mM for tyrosine (with 6-methyltetrahydropterin) [Tank 1987]; 0.006 mM for O2 (below, recombinant enzyme) [Fitzpatrick 1990]; 0.0094 mM for tyrosine (recombinant enzyme, pH-independent) [Fitzpatrick 1990]; 0.021 mM for Tetrahydropterin (recombinant enzyme, value is pH-dependent) [Fitzpatrick 1990]; Km-values for tyrosine of mutant phenylalanine hydroxylase with tyrosine hydroxylation activity [Daubner 2000]; 0.00125 mM for phenylalanine (recombinant mutant D425V) [Daubner 2000]; 0.0077 mM for phenylalanine (recombinant mutant H323Y) [Daubner 2000]; 0.0088 mM for phenylalanine (recombinant mutant Q310H) [Daubner 2000]; 0.016 mM for tyrosine (recombinant wild-type) [Daubner 2000]; 0.045 mM for tyrosine (recombinant mutant D425V) [Daubner 2000]; 0.054 mM for tyrosine (recombinant mutant Q310H) [Daubner 2000]; 0.092 mM for tyrosine (recombinant mutant H323Y) [Daubner 2000]; 0.1 mM for phenylalanine (recombinant wild-type) [Daubner 2000]; 0.01 mM for phenylalanine (recombinant mutant Y371F) [Daubner 1998]; 0.027 mM for Tetrahydropterin (recombinant wild-type, pH 7.1) [Daubner 1998]; 0.032 mM for tyrosine (recombinant wild-type, pH 6.0) [Daubner 1998]; 0.033 mM for 6-Methyl-5,6,7,8-tetrahydropterin (recombinant wild-type, pH 7.1) [Daubner 1998]; 0.051 mM for tyrosine (recombinant wild-type, pH 7.1) [Daubner 1998]; 0.053 mM for Tetrahydropterin (recombinant mutant Y371F, pH 7.1) [Daubner 1998]; 0.055 mM for 6-Methyl-5,6,7,8-tetrahydropterin (recombinant wild-type, pH 6.0) [Daubner 1998]; 0.059 mM for 6-Methyl-5,6,7,8-tetrahydropterin (recombinant mutant Y371F, pH 7.1) [Daubner 1998]; 0.065 mM for tyrosine (recombinant mutant Y371F, pH 7.1) [Daubner 1998]; 0.065 mM for 6-Methyl-5,6,7,8-tetrahydropterin (recombinant mutant Y371F, pH 6.0) [Daubner 1998]; 0.071 mM for tyrosine (recombinant mutant Y371F, pH 6.0) [Daubner 1998]; 0.11 mM for phenylalanine (recombinant wild-type) [Daubner 1998]
KM in Rattus norvegicus: 0.005 mM for L-tyrosine (pH 7.0, 30°C, mutant enzyme S31A, cosubstrate 0.3 mM tetrahydropterin) [Royo 2005]; 0.008 mM for L-tyrosine (pH 7.0, 30°C, mutant enzyme S31E, cosubstrate 0.3 mM tetrahydropterin) [Royo 2005]; 0.009 mM for L-tyrosine (pH 7.0, 30°C, mutant enzyme S19A, cosubstrate 0.3 mM tetrahydropterin) [Royo 2005]; 0.009 mM for L-tyrosine (pH 7.0, 30°C, mutant enzyme S19E, cosubstrate 0.3 mM tetrahydropterin) [Royo 2005]; 0.009 mM for L-tyrosine (pH 7.0, 30°C, mutant enzyme S19E/S40E, cosubstrate 0.3 mM tetrahydropterin) [Royo 2005]; 0.009 mM for L-tyrosine (pH 7.0, 30°C, mutant enzyme S40E, cosubstrate 0.3 mM tetrahydropterin) [Royo 2005]; 0.009 mM for L-tyrosine (pH 7.0, 30°C, wild-type enzyme, cosubstrate 0.3 mM tetrahydropterin) [Royo 2005]; 0.01 mM for L-tyrosine (pH 7.0, 30°C, mutant enzyme S40A, cosubstrate 0.3 mM tetrahydropterin) [Royo 2005]; 0.011 mM for L-tyrosine (pH 7.0, 30°C, mutant enzyme S8A, cosubstrate 0.3 mM tetrahydropterin) [Royo 2005]; 0.011 mM for L-tyrosine (pH 7.0, 30°C, mutant enzyme S8E, cosubstrate 0.3 mM tetrahydropterin) [Royo 2005]; 0.023 mM for (RS)-6-methyl-5,6,7,8-tetrahydropterin (pH 7.0, 30°C, mutant enzyme S19E/S40E) [Royo 2005]; 0.026 mM for L-tyrosine (pH 7.0, 30°C, mutant enzyme S19E, cosubstrate 0.4 mM 6-methyltetrahydropterin) [Royo 2005]; 0.028 mM for (RS)-6-methyl-5,6,7,8-tetrahydropterin (pH 7.0, 30°C, mutant enzyme S8E) [Royo 2005]; 0.032 mM for (RS)-6-methyl-5,6,7,8-tetrahydropterin (pH 7.0, 30°C, mutant enzyme S19A) [Royo 2005]; 0.033 mM for (RS)-6-methyl-5,6,7,8-tetrahydropterin (pH 7.0, 30°C, mutant enzyme S19A) [Royo 2005]; 0.033 mM for (RS)-6-methyl-5,6,7,8-tetrahydropterin (pH 7.0, 30°C, mutant enzyme S19E) [Royo 2005]; 0.034 mM for (RS)-6-methyl-5,6,7,8-tetrahydropterin (pH 7.0, 30°C, wild-type enzyme) [Royo 2005]; 0.035 mM for L-tyrosine (pH 7.0, 30°C, mutant enzyme S19A, cosubstrate 0.4 mM 6-methyltetrahydropterin) [Royo 2005]; 0.035 mM for (RS)-6-methyl-5,6,7,8-tetrahydropterin (pH 7.0, 30°C, mutant enzyme S40A) [Royo 2005]; 0.035 mM for (RS)-6-methyl-5,6,7,8-tetrahydropterin (pH 7.0, 30°C, mutant enzyme S40E) [Royo 2005]; 0.035 mM for (RS)-6-methyl-5,6,7,8-tetrahydropterin (pH 7.0, 30°C, mutant enzyme S8E) [Royo 2005]; 0.036 mM for (RS)-6-methyl-5,6,7,8-tetrahydropterin (pH 7.0, 30°C, mutant enzyme S8A) [Royo 2005]; 0.037 mM for (RS)-6-methyl-5,6,7,8-tetrahydropterin (pH 7.0, 30°C, mutant enzyme S19E) [Royo 2005]; 0.037 mM for (RS)-6-methyl-5,6,7,8-tetrahydropterin (pH 7.0, 30°C, mutant enzyme S19E/S40E) [Royo 2005]
KM in Rattus norvegicus: 0.037 mM for (RS)-6-methyl-5,6,7,8-tetrahydropterin (pH 7.0, 30°C, mutant enzyme S40E) [Royo 2005]; 0.039 mM for (RS)-6-methyl-5,6,7,8-tetrahydropterin (pH 7.0, 30°C, mutant enzyme S8A) [Royo 2005]; 0.04 mM for (RS)-6-methyl-5,6,7,8-tetrahydropterin (pH 7.0, 30°C, wild-type enzyme) [Royo 2005]; 0.041 mM for L-tyrosine (pH 7.0, 30°C, wild-type enzyme, cosubstrate 0.4 mM 6-methyltetrahydropterin) [Royo 2005]; 0.042 mM for L-tyrosine (pH 7.0, 30°C, mutant enzyme S8A, cosubstrate 0.4 mM 6-methyltetrahydropterin) [Royo 2005]; 0.045 mM for (RS)-6-methyl-5,6,7,8-tetrahydropterin (pH 7.0, 30°C, mutant enzyme S40A) [Royo 2005]; 0.046 mM for L-tyrosine (pH 7.0, 30°C, mutant enzyme S40A, cosubstrate 0.4 mM 6-methyltetrahydropterin) [Royo 2005]; 0.047 mM for (RS)-6-methyl-5,6,7,8-tetrahydropterin (pH 7.0, 30°C, mutant enzyme S31E) [Royo 2005]; 0.047 mM for L-tyrosine (pH 7.0, 30°C, mutant enzyme S40E, cosubstrate 0.4 mM 6-methyltetrahydropterin) [Royo 2005]; 0.047 mM for L-tyrosine (pH 7.0, 30°C, mutant enzyme S8E, cosubstrate 0.4 mM 6-methyltetrahydropterin) [Royo 2005]; 0.048 mM for (RS)-6-methyl-5,6,7,8-tetrahydropterin (pH 7.0, 30°C, mutant enzyme S31A) [Royo 2005]; 0.051 mM for (RS)-6-methyl-5,6,7,8-tetrahydropterin (pH 7.0, 30°C, mutant enzyme S31A) [Royo 2005]; 0.051 mM for (RS)-6-methyl-5,6,7,8-tetrahydropterin (pH 7.0, 30°C, mutant enzyme S31E) [Royo 2005]; 0.053 mM for L-tyrosine (pH 7.0, 30°C, mutant enzyme S31E, cosubstrate 0.4 mM 6-methyltetrahydropterin) [Royo 2005]; 0.055 mM for L-tyrosine (pH 7.0, 30°C, mutant enzyme S31A, cosubstrate 0.4 mM 6-0.053 methyltetrahydropterin) [Royo 2005]; 0.059 mM for L-tyrosine (pH 7.0, 30°C, mutant enzyme S19E/S40E, cosubstrate 0.4 mM 6-methyltetrahydropterin) [Royo 2005]; 0.051 mM for L-Tyr (pH 7.1, 25°C, wild-type enzyme) [Fitzpatrick 2003]; 0.051 mM for 6-methyltetrahydropterin (pH 7.1, 25°C, wild-type enzyme) [Fitzpatrick 2003]; 0.19 mM for 6-methyltetrahydropterin (pH 7.1, 25°C, mutant enzyme H336E) [Fitzpatrick 2003]; 0.311 mM for L-Tyr (pH 7.1, 25°C, mutant enzyme H336Q) [Fitzpatrick 2003]; 0.33 mM for L-Tyr (pH 7.1, 25°C, mutant enzyme H336E) [Fitzpatrick 2003]; 0.339 mM for 6-methyltetrahydropterin (pH 7.1, 25°C, mutant enzyme H331E) [Fitzpatrick 2003]; 0.409 mM for 6-methyltetrahydropterin (pH 7.1, 25°C, mutant enzyme H336Q) [Fitzpatrick 2003]; kinetics analysis, overview [Gordon 2008]; 0.024 mM for L-tyrosine (W166F/W233F/W372F/F14W mutant protein, pH 7, 25°C) [Wang 2011]; 0.04 mM for L-tyrosine (wild type protein, pH 7, 25°C) [Wang 2011]
KM in Rattus norvegicus: 0.04 mM for tetrahydrobiopterin (wild type protein, pH 7, 25°C) [Wang 2011]; 0.043 mM for L-tyrosine (W166F/W233F/W372F/F74W mutant protein, pH 7, 25°C) [Wang 2011]; 0.055 mM for tetrahydrobiopterin (W166F/W233F/W372F/F14W mutant protein, pH 7, 25°C) [Wang 2011]; 0.058 mM for L-tyrosine (W166F/W233F/W372F/F34W mutant protein, pH 7, 25°C) [Wang 2011]; 0.065 mM for tetrahydrobiopterin (W166F/W233F/W372F/F74W mutant protein, pH 7, 25°C) [Wang 2011]; 0.077 mM for tetrahydrobiopterin (W166F/W233F/W372F/F34W mutant protein, pH 7, 25°C) [Wang 2011]; 0.00105 mM for L-tyrosine (mutant enzyme D425T, in 50 mM HEPES (pH 7.0), at 30°C) [Daubner 2013]; 0.0016 mM for L-phenylalanine (mutant enzyme D425T, in 50 mM HEPES (pH 7.0), at 30°C) [Daubner 2013]; 0.0053 mM for L-phenylalanine (mutant enzyme D425G, in 50 mM HEPES (pH 7.0), at 30°C) [Daubner 2013]; 0.006 mM for L-tyrosine (mutant enzyme D425L, in 50 mM HEPES (pH 7.0), at 30°C) [Daubner 2013]; 0.0069 mM for L-tyrosine (mutant enzyme D425M, in 50 mM HEPES (pH 7.0), at 30°C) [Daubner 2013]; 0.0089 mM for L-tyrosine (mutant enzyme D425S, in 50 mM HEPES (pH 7.0), at 30°C) [Daubner 2013]; 0.0092 mM for L-phenylalanine (mutant enzyme D425S, in 50 mM HEPES (pH 7.0), at 30°C) [Daubner 2013]; 0.0105 mM for L-phenylalanine (mutant enzyme D425Y, in 50 mM HEPES (pH 7.0), at 30°C) [Daubner 2013]; 0.0106 mM for L-tyrosine (mutant enzyme D425G, in 50 mM HEPES (pH 7.0), at 30°C) [Daubner 2013]; 0.0144 mM for L-phenylalanine (mutant enzyme D425F, in 50 mM HEPES (pH 7.0), at 30°C) [Daubner 2013]; 0.0148 mM for L-phenylalanine (mutant enzyme D425V, in 50 mM HEPES (pH 7.0), at 30°C) [Daubner 2013]; 0.015 mM for L-tyrosine (mutant enzyme D425C, in 50 mM HEPES (pH 7.0), at 30°C) [Daubner 2013]; 0.0152 mM for L-phenylalanine (mutant enzyme D425C, in 50 mM HEPES (pH 7.0), at 30°C) [Daubner 2013]; 0.0164 mM for L-phenylalanine (mutant enzyme D425M, in 50 mM HEPES (pH 7.0), at 30°C) [Daubner 2013]; 0.0172 mM for L-tyrosine (mutant enzyme D425F, in 50 mM HEPES (pH 7.0), at 30°C) [Daubner 2013]; 0.0187 mM for L-tyrosine (mutant enzyme D425H, in 50 mM HEPES (pH 7.0), at 30°C) [Daubner 2013]; 0.019 mM for L-phenylalanine (mutant enzyme D425L, in 50 mM HEPES (pH 7.0), at 30°C) [Daubner 2013]; 0.021 mM for L-phenylalanine (mutant enzyme D425A, in 50 mM HEPES (pH 7.0), at 30°C) [Daubner 2013]; 0.022 mM for L-phenylalanine (mutant enzyme D425I, in 50 mM HEPES (pH 7.0), at 30°C) [Daubner 2013]; 0.028 mM for L-phenylalanine (mutant enzyme D425R, in 50 mM HEPES (pH 7.0), at 30°C) [Daubner 2013]
KM in Rattus norvegicus: 0.03 mM for L-tyrosine (mutant enzyme Y423A, in 50 mM HEPES (pH 7.0), at 30°C) [Daubner 2013]; 0.0308 mM for L-tyrosine (mutant enzyme D425Y, in 50 mM HEPES (pH 7.0), at 30°C) [Daubner 2013]; 0.04 mM for L-tyrosine (mutant enzyme D425V, in 50 mM HEPES (pH 7.0), at 30°C) [Daubner 2013]; 0.04 mM for L-tyrosine (wild type enzyme, in 50 mM HEPES (pH 7.0), at 30°C) [Daubner 2013]; 0.041 mM for L-tyrosine (mutant enzyme D425I, in 50 mM HEPES (pH 7.0), at 30°C) [Daubner 2013]; 0.044 mM for L-tyrosine (mutant enzyme Q424A, in 50 mM HEPES (pH 7.0), at 30°C) [Daubner 2013]; 0.045 mM for L-phenylalanine (mutant enzyme D425E, in 50 mM HEPES (pH 7.0), at 30°C) [Daubner 2013]; 0.051 mM for L-tyrosine (mutant enzyme T427A, in 50 mM HEPES (pH 7.0), at 30°C) [Daubner 2013]; 0.056 mM for L-tyrosine (mutant enzyme D425A, in 50 mM HEPES (pH 7.0), at 30°C) [Daubner 2013]; 0.0565 mM for L-phenylalanine (mutant enzyme D425Q, in 50 mM HEPES (pH 7.0), at 30°C) [Daubner 2013]; 0.062 mM for L-phenylalanine (mutant enzyme D425N, in 50 mM HEPES (pH 7.0), at 30°C) [Daubner 2013]; 0.066 mM for L-tyrosine (mutant enzyme Q426A, in 50 mM HEPES (pH 7.0), at 30°C) [Daubner 2013]; 0.088 mM for L-tyrosine (mutant enzyme D425R, in 50 mM HEPES (pH 7.0), at 30°C) [Daubner 2013]; 0.097 mM for L-tyrosine (mutant enzyme D425E, in 50 mM HEPES (pH 7.0), at 30°C) [Daubner 2013]; 0.1 mM for L-phenylalanine (wild type enzyme, in 50 mM HEPES (pH 7.0), at 30°C) [Daubner 2013]; 0.162 mM for L-tyrosine (mutant enzyme D425Q, in 50 mM HEPES (pH 7.0), at 30°C) [Daubner 2013]; 0.172 mM for L-tyrosine (mutant enzyme D425N, in 50 mM HEPES (pH 7.0), at 30°C) [Daubner 2013]; 0.2 mM for L-phenylalanine (mutant enzyme D425K, in 50 mM HEPES (pH 7.0), at 30°C) [Daubner 2013]; 2.39 mM for L-tyrosine (mutant enzyme D425K, in 50 mM HEPES (pH 7.0), at 30°C) [Daubner 2013]; 5 mM for L-phenylalanine (mutant enzyme D425H, in 50 mM HEPES (pH 7.0), at 30°C) [Daubner 2013]
kcat in Rattus norvegicus: 1.7 s-1 for L-tyrosine (W166F/W233F/W372F/F74W mutant protein, pH 7, 25°C) [Wang 2011]; 1.8 s-1 for L-tyrosine (W166F/W233F/W372F/F14W mutant protein, pH 7, 25°C) [Wang 2011]; 2 s-1 for L-tyrosine (W166F/W233F/W372F/F34W mutant protein, pH 7, 25°C) [Wang 2011]; 2.5 s-1 for L-tyrosine (wild type protein, pH 7, 25°C) [Wang 2011]
Specific activity in Rattus norvegicus: 0.0916 µmol/min/mg (purified enzyme from brain) [Nelson 1987]; 1604 µmol/min/mg (purified enzyme) [Fujisawa 1987]; 330 µmol/min/mg (purified enzyme) [Tank 1987]; 0.03-0.1 µmol/min/mg (recombinant enzyme, cell lysate) [Fitzpatrick 1990]; 1.7 µmol/min/mg (purified, recombinant enzyme) [Fitzpatrick 1990]; 1.6 µmol/min/mg (purified enzyme) [Richtand 1985, Okuno 1982]; 0.2 µmol/min/mg (purified enzyme) [Haavik 1997]; determination of catecholamine secretion [Fukuda 2007]; 217% activity compared to control level, treatment with 0.02 mM L-DOPA in PC-12 cells at 6 h time point [Jin 2008]; 232% activity compared to control level, treatment with 0.1 mM L-DOPA in PC-12 cells at 6 h time point [Jin 2008]; 272% activity compared to control level, treatment with 0.02 mM L-DOPA in PC-12 cells at 6 h time point [Jin 2008]; 55.2% activity compared to control level, treatment with 0.2 mM L-DOPA in PC-12 cells at 48 h time point [Jin 2008]; 62.6% activity compared to control level, treatment with 0.2 mM L-DOPA in PC-12 cells at 1 h time point [Jin 2008]; 68.2% activity compared to control level, treatment with 0.1 mM L-DOPA in PC-12 cells at 1 h time point [Jin 2008]; 82.2% activity of tyrosine hydroxylase compared to control level, treatment with 0.02 mM L-DOPA in PC-12 cells at 1 h time point [Jin 2008]; 82.3% activity compared to control level, treatment with 0.1 mM L-DOPA in PC-12 cells at 48 h time point [Jin 2008]; activity returns to the control level between 24-48 h after treatment with 0.02 mM L-DOPA. [Jin 2008]; 0.00368 µmol/min/mg (activity of tyrosine hydroxylase, control level without treatment of L-DOPA in PC-12 cells) [Jin 2008]
Function in Rattus norvegicus: metabolism (rate-limiting enzyme of catecholamine biosynthesis, regulated by phosphorylation, phosphorylation of Ser40 results in a decrease in affinity for catecholamines, phosphorylation of Ser31 results in a decrease in KM value for tetrahydrobiopterin, modified in the presence of NO, resulting in nitration of tyrosine residues (loss of activity) and the glutathionylation of cysteine residues) [Daubner 2011]; metabolism (tyrosine hydroxylase is the rate-limiting enzyme in catecholamine biosynthesis) [Nakashima 2011]
Expression in Rattus norvegicus: neither forskolin, nor phorbol esters or stimulatory agonists like glutamate, neurotensin, muscarine, nicotine or pituitary adenylate cyclase-activating peptide reproducibly induce tyrosine hydroxylase mRNA in the midbrain. When midbrain slices are treated with 1 mM 8-(4-chlorophenylthio)-cAMP or 0.01 mM forskolin, there is no induction of tyrosine hydroxylase mRNA. [Tank 2008]; up-regulated (long-term stress from hypoxia leads to induction of tyrosine hydroxylase mRNA and protein in adrenal medulla and brain, this induction is usually associated with stimulation of tyrosine hydroxylase gene transcription rate. Tyrosine hydroxylase mRNA increases 8fold at 3 h after immobilization of rats and remains elevated about 2fold after 24 h. Tyrosine hydroxylase gene transcription increases in response to nicotine or stress. cAMP is a powerful inducer of both tyrosine hydroxylase mRNA and protein.) [Tank 2008]; atipamezole and/or levodopa treatments do not clearly affect on the amount of tyrosine hydroxylasein the striatum [Lehtonen 2009]; up-regulated (single administration of vitamin C (0.5 mM) or co-administration of vitamin C with vitamin E (1 mM) for 72 h highly upregulates tyrosine hydroxylase expression, while single vitamin E treatment does not show any statistically significant effect) [Lee 2008b]; up-regulated (administration of silver nanoparticles to pregnant rats in a time- and dose-dependent manner increases the expression levels of the enzyme in the brain of male and female pups at all tested days after birth) [Fatemi Tabatabaie 2017]; down-regulated (compared with the control group, the expression of enzyme mRNA in both sides of the brain tissue in Parkinson rats decreases during 8 weeks, and the expression of mRNA in the injured brain tissue is significantly lower than that in normal rats) [Chen 2017]; propolis, pollen, and caffeic acid phenethyl ester may mediate diminished enzyme activity in the heart, adrenal medulla, and hypothalamus in hypertensive rats (down-regulated) [Ekhteiari Salmas 2018]; enzyme activity in the adrenal medulla, heart, and hypothalamus in Nomega-nitro-L-arginine methyl ester-treated rats is significantly increased compared to the control (up-regulated) [Ekhteiari Salmas 2018]; up-regulated (heterogeneous nuclear ribonucleoprotein K is a transactivator of enzyme transcription) [Banerjee 2014]
Localisation in Rattus norvegicus: cytosol [Tank 1987, Xu 1998, Gordon 2008, Wallace 2007]; cytoplasm (molecules phosphorylated at their Ser31 and Ser40 are localized predominantly in the cytoplasm of PC-12D cells) [Nakashima 2011]; nucleus (molecules phosphorylated at Ser19 are found mainly in the nucleus) [Nakashima 2011]; vesicle [Parra 2016, Jorge-Finnigan 2017]; Golgi apparatus [Jorge-Finnigan 2017]
Source tissue in Rattus norvegicus: adrenal medulla [Kaufman 1987, Nelson 1987, Fujisawa 1987, Tank 2008, Ekhteiari Salmas 2018]; brain [Kaufman 1987, Nelson 1987, Khan 2004, Bodnar 2007, Mahoney 2007, Perfume 2007, Wallace 2007, Tank 2008, Fatemi Tabatabaie 2017, Chen 2017, Parra 2016, Senthilkumaran 2016]; adrenal gland [Koizumi 1984, Okuno 1982, Haavik 1997, Senthilkumaran 2016]; pheochromocytoma cell (tumor) [Tank 1987]; striatum [Richtand 1985, Parra 2016]; PC-12 cell [Xu 1998, Tank 2008, Jorge-Finnigan 2017]; pheochromocytoma cell [Xu 1998, Haavik 1997]; locus ceruleus (anterior and posterior) [Schmitt 1993]; heart (increase in tyrosine hydroxylase protein levels and tyrosine hydroxylase enzyme activity might contribute to the enhanced noradrenergic activity in the heart in response to morphine withdrawam) [Gonzalez-Cuello 2004]; caudate putamen [Khan 2004, Zhang 2007b]; cell culture [Royo 2006]; midbrain (treatment with the parasite-derived neurotrophic factor of Trypanosoma cruzi increased the number of tyrosine hydroxylase expressing neurons) [Chuenkova 2006]; PC-12 cell (3fold expression after treatment with the parasite-derived neurotrophic factor of Trypanosoma cruzi. The parasite-derived neurotrophic factor also promoted the phosphorylation-dependent activity of tyrosine hydroxylase) [Chuenkova 2006]; adrenal medulla (2fold activity under cold stress. Injection of the angiotensin converting enzyme inhibitor enalapril malate prevented the increase of tyrosine hydroxylase under cold stress) [Talas 2006]; heart (2fold activity under cold stress. Injection of the angiotensin converting enzyme inhibitor enalapril malate prevented the increase of tyrosine hydroxylase under cold stress) [Talas 2006]; hypothalamus (2fold activity under cold stress. Injection of the angiotensin converting enzyme inhibitor enalapril malate prevented the increase of tyrosine hydroxylase under cold stress) [Talas 2006]; adrenal gland (tyrosine hydroxylase in hypertensive rats shows 35% lower expression and a reduced Vmax due to a decreased phosphorylation at Ser40) [Moura 2005]; corpus striatum [Patsenka 2005, Gomes 2008, Terpstra 2007, Zhang 2007b, Wallace 2007, Lehtonen 2009]; hypothalamus (anterior and posterior) [Perfume 2008]; brain (of wild-type and striatal 6-hydroxydopamine lesioned rats) [Gomes 2008]; immunohistochemic analysis of enzyme content in neurons of wild-type and striatal 6-hydroxydopamine lesioned rats, overview [Gomes 2008]; neuron [Gomes 2008, Mahoney 2007, Terpstra 2007]
Source tissue in Rattus norvegicus: cerebral cortex (developing, intereurons, the majority of cortical tyrosine hydroxylase cells at all ages contains phosphorylated tyrosine hydroxylase) [Asmus 2008]; cortical tyrosine hydroxylase neurons colocalizes with calretinin but not with parvalbumin or somatostatin [Asmus 2008]; neuron (interneurons in developing brain tissue, complete absence of cell death markers, i.e. active caspase 3, suggests that cortical tyrosine hydroxylase-immunoreactive neurons are not a transient population of cells, overview) [Asmus 2008]; PC-12 cell (a pheochromocytoma cell line) [Lemos 2007, Fukuda 2007]; neuron (hypothalamic domainergic neurons) [Bodnar 2007]; hypothalamus [Mahoney 2007, Ekhteiari Salmas 2018]; comparison of enzyme expressing cells of the diurnal rodent Arvicanthis niloticus with the enzyme of the nocturnal rodent Rattus norvegicus, no enzyme in cells of the basal forebrain, vasoactive intestinal polypeptide colocalizes with the enzyme, enzyme distribution, overview [Mahoney 2007]; duodenum (myenteric ganglion) [Hayakawa 2008]; myenteric plexus (neuropil, tyrosine hydroxylase-immunoreactive nerve terminals are distributed throughout the ganglia and contained exclusively pleomorphic clear synaptic vesicles) [Hayakawa 2008]; neuron (myenteric, about 16% of the total number of axosomatic terminals show tyrosine hydroxylase immunoreactivity) [Hayakawa 2008]; brain (nucleus accumbens and dorsal striatum) [Olianas 2008]; corpus striatum (dorsal) [Olianas 2008]; nucleus accumbens (primary cell culture) [Olianas 2008]; midbrain [Terpstra 2007, James 2008, Parra 2016]; enteric nervous system [Chevalier 2008]; neuron (olfactory and sensory neurons, cholinergic and adrenergic pathways modulate the proprotion of tyrosine hydroxylase-immunoreactive neurons, KCl induces the number of positive TH-IR neurons involving L-type Ca2+ channels, overview) [Chevalier 2008]; midbrain (midbrain dopaminergic neurons, expression analysis in situ) [Chen 2008]; neuron (midbrain dopaminergic neurons, expression analysis in situ) [Chen 2008]; brain (substantia nigra and ventral tegmental areas) [Zhang 2007b]; substantia nigra [Zhang 2007b]; hypothalamus (posterior) [Perfume 2007]; neuron (dopaminergic neurons) [Wallace 2007]; PC-12 cell (derived from a pheochromocytoma of the rat adrenal medulla) [Jin 2008]; neuron (mid brain dopamine neuron) [Tank 2008]; forebrain [James 2008]; stria terminalis (the paraventricular nucleus of the hypothalamus and the central amygdala) [James 2008]
Source tissue in Rattus norvegicus: mesencephalon (ventral mesencephalon) [Lee 2008b]; heart [Talas 2009, Ekhteiari Salmas 2018]; PC-12D cell [Nakashima 2011]; dopaminergic neuron [Parra 2016, Jorge-Finnigan 2017]

References:
[Kaufman 1987] Kaufman, S. Aromatic amino acid hydroxylases (1987), The Enzymes, 3rd Ed. (Boyer, P. D. , ed. ), 18, 217-282.
[Koizumi 1984] Koizumi, S.; Matsushima, Y.; Nagatsu, T.; Linuma, H.; Takeuchi, T.; Umezawa, H. 3,4-Dihydroxystyrene, a novel microbial inhibitor for phenylalanine hydroxylase and other pteridine-dependent monooxygenases (1984), Biochim. Biophys. Acta, 789, 111-118.
[Nelson 1987] Nelson, T.J.; Kaufman, S. Interaction of tyrosine hydroxylase with ribonucleic acid and purification with DNA-cellulose or poly(A)-sepharose affinity chromatography (1987), Arch. Biochem. Biophys., 257, 69-84.
[Fujisawa 1987] Fujisawa, H.; Okuno, S. Tyrosine 3-monooxygenase from rat adrenals (1987), Methods Enzymol., 142, 63-71.
[Tank 1987] Tank, A.W.; Weiner, N. Tyrosine 3-monooxygenase from rat pheochromocytoma (1987), Methods Enzymol., 142, 71-82.
[Fitzpatrick 1990] Fitzpatrick, P.F.; Chlumsky, L.J.; Dauber, S.C.; O' Malley, K.L. Expression of rat tyrosine hydroxylase in insect tissue culture cells and purification and characterization of the cloned enzyme (1990), J. Biol. Chem., 265, 2042-2047.
[Richtand 1985] Richtand, N.M.; Inagami, T.; Misono, K.; Kuczenski, R. Purification and characterization of rat striatal tyrosine hydroxylase. Comparison of the activation by cyclic AMP-dependent phosphorylation and by other effectors (1985), J. Biol. Chem., 260, 8465-8473.
[Okuno 1982] Okuno, S.; Fujisawa, H. Purification and some properties of tyrosine 3-monooxygenase from rat adrenal (1982), Eur. J. Biochem., 122, 49-55.
[Xu 1998] Xu, Y.; Stokes, A.H.; Roskoski, R.Jr.; Vrana, K.E. Dopamine, in the presence of tyrosinase, covalently modifies and inactivates tyrosine hydroxylase (1998), J. Neurosci. Res., 54, 691-697.
[Schmitt 1993] Schmitt, P.; Reny-Palasse, V.; Bourde, O.; Garcia, C.; Pujol, J.F. Further characterization of the long-term effect of RU24722 on tyrosine hydroxylase in the rat locus coeruleus (1993), J. Neurochem., 61, 1423-1429.
[Haavik 1997] Haavik, J. L-DOPA is a substrate for tyrosine hydroxylase (1997), J. Neurochem., 69, 1720-1728.
[Daubner 2000] Daubner, S.C.; Melendez, J.; Fitzpatrick, P.F. Reversing the substrate specificities of phenylalanine and tyrosine hydroxylase: aspartate 425 of tyrosine hydroxylase is essential for L-DOPA formation (2000), Biochemistry, 39, 9652-9661.
[Daubner 1998] Daubner, S.C.; Fitzpatrick, P.F. Mutation to phenylalanine of tyrosine 371 in tyrosine hydroxylase increases the affinity for phenylalanine (1998), Biochemistry, 37, 16440-16444.
[Royo 2005] Royo, M.; Fitzpatrick, P.F.; Daubner, S.C. Mutation of regulatory serines of rat tyrosine hydroxylase to glutamate: effects on enzyme stability and activity (2005), Arch. Biochem. Biophys., 434, 266-274.
[Fitzpatrick 2003] Fitzpatrick, P.F.; Ralph, E.C.; Ellis, H.R.; Willmon, O.J.; Daubner, S.C. Characterization of metal ligand mutants of tyrosine hydroxylase: insights into the plasticity of a 2-histidine-1-carboxylate triad (2003), Biochemistry, 42, 2081-2088.
[Gonzalez-Cuello 2004] Gonzalez-Cuello, A.; Milanes, M.V.; Laorden, M.L. Increase of tyrosine hydroxylase levels and activity during morphine withdrawal in the heart (2004), Eur. J. Pharmacol., 506, 119-128.
[Khan 2004] Khan, H.A. Analytical characterization of a sensitive radioassay for tyrosine hydroxylase activity in rodent striatum (2004), Neurochem. Res., 29, 1467-1472.
[Royo 2006] Royo, M.; Colette Daubner, S. Kinetics of regulatory serine variants of tyrosine hydroxylase with cyclic AMP-dependent protein kinase and extracellular signal-regulated protein kinase 2 (2006), Biochim. Biophys. Acta, 1764, 786-792.
[Chuenkova 2006] Chuenkova, M.V.; Pereiraperrin, M. Enhancement of tyrosine hydroxylase expression and activity by Trypanosoma cruzi parasite-derived neurotrophic factor (2006), Brain Res., 1099, 167-175.
[Talas 2006] Talas, Z.S.; Yurekli, M. The effects of enalapril maleate and cold stress exposure on tyrosine hydroxylase activity in some rat tissues (2006), Cell Biochem. Funct., 24, 537-540.
[Moura 2005] Moura, E.; Pinho Costa, P.M.; Moura, D.; Guimaraes, S.; Vieira-Coelho, M.A. Decreased tyrosine hydroxylase activity in the adrenals of spontaneously hypertensive rats (2005), Life Sci., 76, 2953-2964.
[Patsenka 2005] Patsenka, A.; Antkiewicz-Michaluk, L. Inhibition of rodent brain monoamine oxidase and tyrosine hydroxylase by endogenous compounds - 1,2,3,4-tetrahydro-isoquinoline alkaloids (2005), Pol. J. Pharmacol., 56, 727-734.
[Perfume 2008] Perfume, G.; Nabhen, S.L.; Riquelme Barrera, K.; Otero, M.G.; Bianciotti, L.G.; Vatta, M.S. Long-term modulation of tyrosine hydroxylase activity and expression by endothelin-1 and -3 in the rat anterior and posterior hypothalamus (2008), Am. J. Physiol. Regul. Integr. Comp. Physiol., 294, R905-R914.
[Gomes 2008] Gomes, M.Z.; Raisman-Vozari, R.; Del Bel, E.A. A nitric oxide synthase inhibitor decreases 6-hydroxydopamine effects on tyrosine hydroxylase and neuronal nitric oxide synthase in the rat nigrostriatal pathway (2008), Brain Res., 1203, 160-169.
[Asmus 2008] Asmus, S.E.; Anderson, E.K.; Ball, M.W.; Barnes, B.A.; Bohnen, A.M.; Brown, A.M.; Hartley, L.J.; Lally, M.C.; Lundblad, T.M.; Martin, J.B.; Moss, B.D.; Phelps, K.D.; Phillips, L.R.; Quilligan, C.G.; Steed, R.B.; Terrell, S.L.; Warner, A.E. Neurochemical characterization of tyrosine hydroxylase-immunoreactive interneurons in the developing rat cerebral cortex (2008), Brain Res., 1222, 95-105.
[Lemos 2007] Lemos, D.R.; Goodspeed, L.; Tonelli, L.; Antoch, M.P.; Ojeda, S.R.; Urbanski, H.F. Evidence for circadian regulation of activating transcription factor 5 but not tyrosine hydroxylase by the chromaffin cell clock (2007), Endocrinology, 148, 5811-5821.
[Bodnar 2007] Bodnar, I.; Hechtl, D.; Szekacs, D.; Olah, M.; Nagy, G.M. Effect of local (intracerebral and intracerebroventricular) administration of tyrosine hydroxylase inhibitor on the neuroendocrine dopaminergic neurons and prolactin release (2007), Ideggyogy. Sz., 60, 177-181.
[Mahoney 2007] Mahoney, M.M.; Ramanathan, C.; Smale, L. Tyrosine hydroxylase positive neurons and their contacts with vasoactive intestinal polypeptide-containing fibers in the hypothalamus of the diurnal murid rodent, Arvicanthis niloticus (2007), J. Chem. Neuroanat., 33, 131-139.
[Hayakawa 2008] Hayakawa, T.; Kuwahara, S.; Maeda, S.; Tanaka, K.; Seki, M. Fine structural survey of tyrosine hydroxylase immunoreactive terminals in the myenteric ganglion of the rat duodenum (2008), J. Chem. Neuroanat., 36, 191-196.
[Gordon 2008] Gordon, S.L.; Quinsey, N.S.; Dunkley, P.R.; Dickson, P.W. Tyrosine hydroxylase activity is regulated by two distinct dopamine-binding sites (2008), J. Neurochem., 106, 1614-1623.
[Olianas 2008] Olianas, M.C.; Dedoni, S.; Boi, M.; Onali, P. Activation of nociceptin/orphanin FQ-NOP receptor system inhibits tyrosine hydroxylase phosphorylation, dopamine synthesis and dopamine D1 receptor signaling in rat nucleus accumbens and dorsal striatum (2008), J. Neurochem., 107, 544-556.
[Fukuda 2007] Fukuda, T.; Ishii, K.; Nanmoku, T.; Isobe, K.; Kawakami, Y.; Takekoshi, K. 5-Aminoimidazole-4-carboxamide-1-beta-4-ribofuranoside stimulates tyrosine hydroxylase activity and catecholamine secretion by activation of AMP-activated protein kinase in PC12 cells (2007), J. Neuroendocrinol., 19, 621-631.
[Terpstra 2007] Terpstra, B.T.; Collier, T.J.; Marchionini, D.M.; Levine, N.D.; Paumier, K.L.; Sortwell, C.E. Increased cell suspension concentration augments the survival rate of grafted tyrosine hydroxylase immunoreactive neurons (2007), J. Neurosci. Methods, 166, 13-19.
[Chevalier 2008] Chevalier, J.; Derkinderen, P.; Gomes, P.; Thinard, R.; Naveilhan, P.; Vanden Berghe, P.; Neunlist, M. Activity-dependent regulation of tyrosine hydroxylase expression in the enteric nervous system (2008), J. Physiol., 586, 1963-1975.
[Chen 2008] Chen, X.; Xu, L.; Radcliffe, P.; Sun, B.; Tank, A.W. Activation of tyrosine hydroxylase mRNA translation by cAMP in midbrain dopaminergic neurons (2008), Mol. Pharmacol., 73, 1816-1828.
[Zhang 2007b] Zhang, Y.; Xu, H.; He, J.; Yan, B.; Jiang, W.; Li, X.; Li, X.M. Quetiapine reverses altered locomotor activity and tyrosine hydroxylase immunoreactivity in rat caudate putamen following long-term haloperidol treatment (2007), Neurosci. Lett., 420, 66-71.
[Perfume 2007] Perfume, G.; Morgazo, C.; Nabhen, S.; Batistone, A.; Hope, S.I.; Bianciotti, L.G.; Vatta, M.S. Short-term regulation of tyrosine hydroxylase activity and expression by endothelin-1 and endothelin-3 in the rat posterior hypothalamus (2007), Regul. Pept., 142, 69-77.
[Wallace 2007] Wallace, L.J. A small dopamine permeability of storage vesicle membranes and end product inhibition of tyrosine hydroxylase are sufficient to explain changes occurring in dopamine synthesis and storage after inhibition of neuron firing (2007), Synapse, 61, 715-723.
[Jin 2008] Jin, C.M.; Yang, Y.J.; Huang, H.S.; Lim, S.C.; Kai, M.; Lee, M.K. Induction of dopamine biosynthesis by l-DOPA in PC12 cells: implications of L-DOPA influx and cyclic AMP (2008), Eur. J. Pharmacol., 591, 88-95.
[Tank 2008] Tank, A.W.; Xu, L.; Chen, X.; Radcliffe, P.; Sterling, C.R. Post-transcriptional regulation of tyrosine hydroxylase expression in adrenal medulla and brain (2008), Ann. N. Y. Acad. Sci., 1148, 238-248.
[Lehtonen 2009] Lehtonen, S.; Maennistoe, P.T.; Raasmaja, A. Expression of tyrosine hydroxylase in the striatum of atipamezole-treated rats (2009), Eur. J. Pharm. Sci., 36, 602-604.
[James 2008] James, P.; Rivier, C.; Lee, S. Presence of corticotrophin-releasing factor and/or tyrosine hydroxylase in cells of a neural brain-testicular pathway that are labelled by a transganglionic tracer (2008), J. Neuroendocrinol., 20, 173-181.
[Lee 2008b] Lee, H.Y.; Naha, N.; Ullah, N.; Jin, G.Z.; Kong, I.K.; Koh, P.O.; Seong, H.H.; Kim, M.O. Effect of the co-administration of vitamin C and vitamin E on tyrosine hydroxylase and Nurr1 expression in the prenatal rat ventral mesencephalon (2008), J. Vet. Med. Sci., 70, 791-797.
[Talas 2009] Talas, Z.S.; Ozdemir, I.; Gok, Y.; Ates, B.; Yilmaz, I. Role of selenium compounds on tyrosine hydroxylase activity, adrenomedullin and total RNA levels in hearts of rats (2009), Regul. Pept., 159, 137-141.
[Daubner 2011] Daubner, S.C.; Le, T.; Wang, S. Tyrosine hydroxylase and regulation of dopamine synthesis (2011), Arch. Biochem. Biophys., 508, 1-12.
[Wang 2011] Wang, S.; Lasagna, M.; Daubner, S.C.; Reinhart, G.D.; Fitzpatrick, P.F. Fluorescence spectroscopy as a probe of the effect of phosphorylation at serine 40 of tyrosine hydroxylase on the conformation of its regulatory domain (2011), Biochemistry, 50, 2364-2370.
[Nakashima 2011] Nakashima, A.; Mori, K.; Kaneko, Y.S.; Hayashi, N.; Nagatsu, T.; Ota, A. Phosphorylation of the N-terminal portion of tyrosine hydroxylase triggers proteasomal digestion of the enzyme (2011), Biochem. Biophys. Res. Commun., 407, 343-347.
[Daubner 2013] Daubner, S.C.; Avila, A.; Bailey, J.O.; Barrera, D.; Bermudez, J.Y.; Giles, D.H.; Khan, C.A.; Shaheen, N.; Thompson, J.W.; Vasquez, J.; Oxley, S.P.; Fitzpatrick, P.F. Mutagenesis of a specificity-determining residue in tyrosine hydroxylase establishes that the enzyme is a robust phenylalanine hydroxylase but a fragile tyrosine hydroxylase (2013), Biochemistry, 52, 1446-1455.
[Fatemi Tabatabaie 2017] Fatemi Tabatabaie, S.R.; Mehdiabadi, B.; Mori Bakhtiari, N.; Tabandeh, M.R. Silver nanoparticle exposure in pregnant rats increases gene expression of tyrosine hydroxylase and monoamine oxidase in offspring brain (2017), Drug Chem. Toxicol., 40, 440-447 .
[Chen 2017] Chen, Y.; Lian, Y.; Ma, Y.; Wu, C.; Zheng, Y.; Xie, N. The expression and significance of tyrosine hydroxylase in the brain tissue of Parkinsons disease rats (2017), Exp. Ther. Med., 14, 4813-4816 .
[Parra 2016] Parra, L.A.; Baust, T.B.; Smith, A.D.; Jaumotte, J.D.; Zigmond, M.J.; Torres, S.; Leak, R.K.; Pino, J.A.; Torres, G.E. The molecular chaperone Hsc70 interacts with tyrosine hydroxylase to regulate enzyme activity and synaptic vesicle localization (2016), J. Biol. Chem., 291, 17510-17522 .
[Jorge-Finnigan 2017] Jorge-Finnigan, A.; Kleppe, R.; Jung-Kc, K.; Ying, M.; Marie, M.; Rios-Mondragon, I.; Salvatore, M.F.; Saraste, J.; Martinez, A. Phosphorylation at serine 31 targets tyrosine hydroxylase to vesicles for transport along microtubules (2017), J. Biol. Chem., 292, 14092-14107 .
[Ekhteiari Salmas 2018] Ekhteiari Salmas, R.; Durdagi, S.; Gulhan, M.F.; Duruyurek, M.; Abdullah, H.I.; Selamoglu, Z. The effects of pollen, propolis, and caffeic acid phenethyl ester on tyrosine hydroxylase activity and total RNA levels in hypertensive rats caused by nitric oxide synthase inhibition experimental, docking and molecular dynamic studies (2018), J. Biomol. Struct. Dyn., 36, 609-620 .
[Banerjee 2014] Banerjee, K.; Wang, M.; Cai, E.; Fujiwara, N.; Baker, H.; Cave, J.W. Regulation of tyrosine hydroxylase transcription by hnRNP K and DNA secondary structure (2014), Nat. Commun., 5, 5769 .
[Senthilkumaran 2016] Senthilkumaran, M.; Johnson, M.E.; Bobrovskaya, L. The effects of insulin-induced hypoglycaemia on tyrosine hydroxylase phosphorylation in rat brain and adrenal gland (2016), Neurochem. Res., 41, 1612-1624 .